# nr2f5, nuclear receptor subfamily 2, group F, member 5 (Danio rerio)

Lipid-related gene in the LIPID MAPS Proteome Database (LMP011475). Gene ID 30427. UniProt Q06726.

Synonyms: COUP; svp46; couptf
Similarity: Belongs to the nuclear hormone receptor family.
Similarity: Contains nuclear receptor DNA-binding domain.
GO function: ligand-activated sequence-specific DNA binding RNA polymerase II transcription factor activity (IEA); sequence-specific DNA binding (IEA); steroid hormone receptor activity (IEA); zinc ion binding (IEA)
GO component: nucleus (IEA)
Domains: Nuclear hormone receptor, ligand-binding; Nuclear hormone receptor, ligand-binding, core; Steroid hormone receptor; Transcription factor COUP; Zinc finger, NHR/GATA-type; Zinc finger, nuclear hormone receptor-type